Pro-apoptotic role of HBV
Interference of Apoptosis by Hepatitis B Virus. Shaoli Lin, et al. Viruses. 2017 Aug;9(8):230. PMC5580487, F2

Pro-apoptotic role of HBV. HBV infection causes the activation of NF-κB in hepatoma cells, and subsequent excessive expression of the death-associated receptors, which increase the cell sensitivity to stimuli. In addition, HBV directly induces the cleavage of caspase 3 to activate apoptosis. HBV induces the mitochondrial apoptotic signaling pathway by increasing the BAX expression and the ROS level or downregulating Mcl-1. The BCL-2 homology domain 3 (BH3)-like domain in HBX also plays a role in the induction of apoptosis. Green arrows mean the activation step of apoptosis; Red bars stand for the inhibition step of apoptosis.

Automatic matches of the figure's words to Homo sapiens gene names (unchecked): FAS, FADD, BAX, APAF1
